Tizanidine Predicted Metabolism Pathway new (PW176148)

Organism: Homo sapiens
Category: Metabolic

Description:
Metabolites of Tizanidine are predicted with biotransformer.

Proteins:
Cytochrome P450 3A4 (CYP3A4, P08684)

Compounds and other labels in the diagram:
Liver; Tizanidine

References:
PMID 35536252